Thioacetamide (part 3 of 9)
Rattus norvegicus, Comparative Toxicogenomics Database, MeSH D013853

- Alox5ap, Alpi, Alpl, Bcl2l1, Ccr1, Crispld2, Ddah1, Ggt1, Grk5, Hk3, Il1r2, Il1rap, Ltb4r, Mmp9, Nos2, Socs3, Tgm1 (PMID 19784758)
- Abcb4, Aqp1, Atp8b1, Baat, Cyp27a1, Cyp7b1, Cyp8b1, Hnf4a, Hsd17b4, Lcat, Nr1h4, Scp2, Slc4a2, Slc51a, Slco1b2, Ugt1a1 (PMID 26222700)
- Chd6, H2ac1, Mgarp, Ogfod3, Slk, Tmem70, Ube2e2, Yipf6, Zfp638 (PMID 27914986)
- Col4a3, Cyp2c23, Cyp2e1, Cyp3a2, CYP3A25, Id2, Pck1, Polr1b, Sdha (PMID 16297948)
- Abcc8, Gast, Nox4, Scd, Slco1a4, SULT1C1, Thra, Tshr (PMID 15976192)
- Avpr1a, Hadh, Nme3, Rb1, Sult1c3, Sult1e1, Tsc22d1 (PMID 16337175)
- Brca1, Bub1, Chek2, Mad1l1 (PMID 26011634)
- Casp3, Casp8, Casp9, Tnfrsf10b (PMID 29133031)
- Ccnl2, Cdkn2a, G0s2, Rbl2 (PMID 22659510)
- Akt1, Hmox1, Nfe2l2 (PMID 30526075)
- Atp5f1b, Gapdh, Slc2a1 (PMID 28903497)
- Lepr, Tgfbr2, Tgfbr3 (PMID 17621560)
- Mir200a, Mir30a (PMID 32278740)
- Cat (PMID 15474484)
- CYP2C9 (PMID 37008694)
- Ghr (PMID 12679928)
- Igfbp1 (PMID 14739098)
- Kcnj10 (PMID 30380640)
- Nxf1 (PMID 12860051)
- Sds (PMID 15724435)

Thioacetamide affects the expression of mRNA:
- Abcb1a, Abcc6, Abcg5, Abhd1, Abhd14b, Abhd17a, Acaca, Acadl, Aco1, Aco2, Acot12, Acot4, Adam15, Add1, Adh4, Adtrp, Afm, Agt, Agtr1a, Akr1a1, Akr7a2, Akr7a3, Aldh1a1, Aldh1a7, Aldh2, Alkbh7, Ap2m1, Apcs, Apoa4, Apoh, Apool, Arg1, Arl6ip1, Asgr2, Atf5, Atp5f1e, Atp6ap2, Atp6v1a, Atp6v1f, Baat, Bcl6b, Bltp3b, Bmf, Bnip3, Btf3, C1qbp, C1s, C2cd2, C4bpa, C7, C8b, Ca2, Cadps2, Caprin1, Ca3, Casp3, Cbr1, Cdo1, Cept1, Ces2, Cfi, Chp1, Cisd1, Clcn4, Clpp, Clptm1l, Cmbl, Cmpk1, Copg1, Cops4, Coq3, Cox4i1, Cpn1, Cpq, Crem, Csnk2b, Csrp1, Ctnna1, Cyp2a1, Cyp2b2, Cyp2b3, Cyp2d3, Cyp2d4, Cyp2f4, Cyp2j4, Cyp2t1, Cyp3a23-3a1, Cyp3a9, Cyp4a8, Cyp4f6, Dbi, Dcaf11, Dcxr, Decr1, Dexi, Dgat1, Dhcr24, Dhrs4, Dhrs7b, Dhx16, Dmac2l, Dnajc3, Dpp4, Dpyd, Ears2, Echs1, Eci1, Eci2, Eef1g, Ehhadh, Eif4a2, Eif4ebp1, Eif4h, Enc1, Eno1, Enpep, Enpp1, Epcam, Erp29, Esd, Etfb, Faah, Fads2, Fbp1, Fdft1, Fdps, Fdx2, Fmo1, Gamt, Gapdh, Gbe1, Gchfr, Ggh, Gjb1, Gpld1, Gpx1, Gpx4, Grina, Grpel1, Gstt1, Gtf2h5, Gulo, Gzma, H3f3b, Hal, Hao2, Hba-a2, Hbb-b1, Hdc, Hgd (PMID 19483382)
- Hmgn1, Hprt1, Hps5, Hsd17b4, Hsdl2, Htra1, Igf1, Igfals, Igfbp2, Impa1, Inhbe, Isyna1, Itih4, Jak1, Kdelr2, Kdr, Krt8, Lcat, Lcmt1, Lipc, Lox, Lrp3, Man2b1, Map2k2, Masp2, Me1, Mmut, Mro, Mrpl2, Mrpl9, Myadm, Mycbp2, Myo1d, Naa38, Nap1l1, Nat8, Ndrg2, Ndufs5, Ndufv3, Neu2, Nfx1, Nipal2, Nit1, Nme2, Nr1i3, Nr3c1, Oaf, Obp3, Ogdh, Olr59, Ostc, Otc, Pabpc4, Paics, Pccb, Pcsk6, Pctp, Pc, Pdcl3, Pdia3, Pdia6, Pex19, Pgam1, Pgrmc1, Phyh, Pigp, Pklr, Plbd1, Plg, Pls3, Pon2, Ppdpf, Prdx2, Prdx6, Proc, Prpsap1, Psma6, Psmb1, Psmb3, Psmc1, Psmc3, Psmc5, Psmd1, Psmd4, Ptms, Ptprf, Pttg1ip, Pygl, Pzp2, Rab5if, Rida, Rnase4, Rnf103, Rnps1, Rpl11, Rpl13, Rpl15, Rpl17, Rpl23, Rpl3, Rpl32, Rpl4, Rpn2, Rps14, Rps18, Rps19, Rps20, Rps3a, Rps6, Rps8, Rras2, RT1-S3, S1pr1, Sbspon, Sdc2, Sdhc, Sdhd, Serinc3, Serpina1, Serpina10, Serpina4, Serpinf2, Sfxn1, Shmt2, Slc22a1, Slc23a1, Slc25a13, Slc25a3, Slc27a2, Slc39a8, Slc46a1, Slc66a2, Slc6a6, Slco1a1, Sppl2a, Srm, Srprb, Ssx2ip, St3gal6, St6gal1, Suclg1, Surf4, Synj2bp, Tgfbi, Thnsl2, Timm21, Tkfc, Tmbim1, Tmbim6, Tmco1 (PMID 19483382)
- Tmed2, Tmed7, Tmem123, Tmem97, Txn1, Txnl1, Uba52, Ube2n, Ufd1, Ugt1a1, Uqcr11, Vnn1, Wdr26, Ywhag, Zdhhc23, Zwint (PMID 19483382)
- Aaas, Abcc2, Abcc4, Abcc9, Abhd8, Acly, Acot2, Acss1, Adgre1, Arrdc2, Atad5, Atp2b2, Atr, B3galt1, Brca2, Cables1, Ca7, Cbx4, Ccdc34, Ccnd1, Cdc25c, Cend1, Cenpa, Cenph, Cep164, Cep57l1, Chaf1a, Chtf18, Cited4, Disp1, Dscc1, Dsn1, Ednra, Efna1, Fasn, Fen1, Fer1l5, Fgf21, Fignl1, Folr2, Gjb2, Haus1, Il1rn, Insig1, Insig2, Jam3, Katnb1, Lag3, Ldlr, Lgals2, Lig1, Lin37, Mcm2, Mcm6, Mms22l, Myo7a, Ncapd3, Ncaph, Nr1d1, Nrxn2, Palm2akap2, Palb2, Parp3, Pcsk9, Pde6d, Phldb2, Pias3, Pilrb2l3, Pim3, Pld3, Plekhg6, Pmf1, Pnpla3, Pold1, Pole, Ppm1m, Prox1, Ptk6, Rab13, Rab3d, Rad51c, Ralgps1, Rcan1, Rfc2, Rfc4, Rhof, Rnf186, Ror1, Samd10, Sdc4, Sdhaf4, Sesn2, Siglecf, Slc25a25, Slc25a29, Slc43a2, Slc7a7, Spata2L, St3gal5, Tcp11l2, Tedc1, Tgfbr3l, Them6, Thra, Tmem273, Tnfaip2, Tob2, Ubac1, Ulk1, Wasf1, Wdhd1, Xrcc5, Zfp874b (PMID 34492290)
- Cstf2t, Met, Wdr45b, Yy1 (PMID 25151969)
- Brcc3, Cdkn2a, Plk1 (PMID 26011634)
- Hif1a (PMID 28903497)
- Igfbp3 (PMID 16098781)

Thioacetamide results in increased expression of protein:
- Aurkb, Cbx5, Cdk1, Cdkn1a, Incenp, Mki67, Tp53 (PMID 23411599)
- Ccl2, Ccl7, Cxcl10, Il1a, Vcam1, Vegfa (PMID 25051504)
- Ager, Flt1, Kdr, Nox1, Tlr2 (PMID 34792689)
- Ddit3, Hspa5, Scap, Srebf2, Tlr4 (PMID 33677747)
- Ccn2, Il10, Mmp13, Tgfb1 (PMID 22899499)
- Cybb, Hmox1, Il1b, Nos2 (PMID 19822164)
- Alpl, Casp9, Cycs (PMID 37150287)
- Cldn2, Ocln, Tjp1 (PMID 15350541)
- CXCL8, Map3k5, Mapk8 (PMID 35961375)
- Enpp2, Mmp3, Txn1 (PMID 34155936)
- Fgfr4, Got1, Gpt (PMID 15770714)
- Hpse, Mmp2, Mmp9 (PMID 15095483)
- Hspa1a, Il6, Tnf (PMID 12963478)
- Mapk1, Mapk3, Pcna (PMID 21251946)
- Myd88, Map3k7, Traf6 (PMID 39672344)
- Acta2, Timp2 (PMID 11172339)
- Bad, Bax (PMID 16937528)
- Casp3, Nfkb1 (PMID 30500344)
- Ccnd1, Ctnnb1 (PMID 32961231)
- Cdkn2a, Top2a (PMID 22659510)
- Cyp2e1, Ptgs2 (PMID 20036707)
- Des, Vim (PMID 26957569)
- Gclc, Gclm (PMID 10486302)
- Gstp1, Hbegf (PMID 10634158)
- Ldha, Vegfb (PMID 39716576)
- ABCB1 (PMID 26222700)
- Afp (PMID 29133031)
- Cd38 (PMID 16343077)
- Col1a1 (PMID 11682029)
- Cygb (PMID 11320098)
- Cyp1a1 (PMID 17629604)
- Fbn1 (PMID 17180598)
- G6pd (PMID 61145)
- Gfap (PMID 30380640)
- Ggt1 (PMID 24704557)
- H2ax (PMID 26011634)
- Hmgb1 (PMID 39489394)
- Hsbp1 (PMID 17103249)
- Lep (PMID 17621560)
- Mapk14 (PMID 15953624)
- Mat2a (PMID 10216131)
- Mpo (PMID 32718261)
- Nos3 (PMID 15207323)
- Pdgfrb (PMID 15158331)
- Rela (PMID 30883860)
- Ripk3 (PMID 31967703)
- Spp1 (PMID 29738702)
- Timp1 (PMID 11925456)

Thioacetamide results in increased methylation of promoter:
- Acad9, Arhgap8, Cct8l2, Chd6, Cobl, Ctdspl, Cxcr2, Cxcr4, Cyp51, Dio1, Dnajb1, Eno2, Fbxl6, Fxn, H2ac1, Hcfc2, Hck, Mgarp, Mas1l, Mrps12, Mt1a, Neu1, Nol9, Ogfod3, Or10a4, Or10k2, Or4e1, Or5g27, Or8b8, Phyhipl, Prkar2a, Rln3, Rtp4, Sec16b, Slc25a2, Slk, Snapc5, Syt9, Tmem70, Uba3, Ube2e2, Yipf6, Zfp36l2, Zfp638 (PMID 27914986)

Thioacetamide results in decreased expression of protein:
- Abcb11, Slc10a1, Slc51a, Slco1a4, Slco1b2 (PMID 26222700)
- Hmox1, Nfe2l2, Nqo1 (PMID 30295103)
- Cat, Sod1 (PMID 37150287)
- Gsta1, Gstm1 (PMID 12370186)
- Alb (PMID 24704557)
- Cdh1 (PMID 33503444)
- Col4a3 (PMID 16297948)
- Dio3 (PMID 23586759)
- Ghr (PMID 12679928)
- Gjb1 (PMID 15350541)
- Il10 (PMID 25051504)
- Lepr (PMID 17621560)
- Mat1a (PMID 10216131)
- Mbp (PMID 38511258)
- Mmp2 (PMID 24812151)
- Smad7 (PMID 30883860)
- Ube2i (PMID 33677747)

Thioacetamide results in increased activity of protein:
- Cat, Gpx1, Sod1, Sod2 (PMID 12009419)
- Ggt1, Gpt (PMID 22899499)
- Il6, Tnf (PMID 20036707)
- Casp3 (PMID 16937528)
- Cyp2e1 (PMID 37150287)
- Enpp2 (PMID 20957682)
- Map3k5 (PMID 12370186)
- Mmp2 (PMID 17050028)
- Mmp9 (PMID 30883860)
- Mpo (PMID 12963478)

Thioacetamide affects the methylation of promoter:
- Cstf2t, Jag2, Mapk13, Met, Ror2, Wdr45b, Yy1 (PMID 25151969)

Thioacetamide results in increased phosphorylation of protein:
- Akt1 (PMID 30138605)
- Cdkn1a (PMID 26011634)
- Chek1 (PMID 22659510)
- Jun (PMID 33677747)
- Mdm2 (PMID 26558467)
- Smad3 (PMID 32278740)

Thioacetamide results in decreased activity of protein:
- Cat (PMID 15474484)
- Gsr (PMID 16724977)
- Idh2 (PMID 33522075)
- Sod1 (PMID 30295103)
- Trhde (PMID 11856362)

Thioacetamide affects the expression of protein:
- Bcl2 (PMID 34792689)
- Casp3 (PMID 29738702)
- Ccl5 (PMID 25051504)
- Ubd (PMID 26011634)

Thioacetamide results in increased secretion of protein:
- Mmp2, Mmp9 (PMID 22899499)
- Tnf, Vegfa (PMID 34792689)

Thioacetamide affects the localization of protein:
- Cdc25c, Cdkn1b, Cdkn2a (PMID 22659510)

Thioacetamide results in increased expression of:
- Acta2 (PMID 22285267)
- Ptgs2 (PMID 20036707)

Thioacetamide results in decreased phosphorylation of protein:
- Pik3r1 (PMID 35961375)
- Wee1 (PMID 22659510)

Thioacetamide results in increased cleavage of protein:
- Casp3 (PMID 26011634)

Thioacetamide results in decreased expression of protein modified form:
- Wee1 (PMID 23411599)

Interactions in context:
- [Diethylnitrosamine co-treated with Thioacetamide] results in increased expression of A2M mRNA (PMID 28943392)
- [Thioacetamide co-treated with Cyclosporine] results in increased expression of ABCB1 mRNA (PMID 15770714)
- [Diethylnitrosamine co-treated with Thioacetamide] results in decreased expression of ABCB11 mRNA (PMID 28943392)
- [Diethylnitrosamine co-treated with Thioacetamide] results in decreased expression of ABCC6 mRNA (PMID 28943392)
- [Diethylnitrosamine co-treated with Thioacetamide] results in increased expression of ABP1 mRNA (PMID 28943392)
- [Diethylnitrosamine co-treated with Thioacetamide] results in increased expression of ACAA1B mRNA (PMID 28943392)
- [Diethylnitrosamine co-treated with Thioacetamide] results in decreased expression of ACACA mRNA (PMID 28943392)
- [Diethylnitrosamine co-treated with Thioacetamide] results in decreased expression of ACOX2 mRNA (PMID 28943392)
- [Diethylnitrosamine co-treated with Thioacetamide] results in increased expression of ACP5 mRNA (PMID 28943392)
- [Diethylnitrosamine co-treated with Thioacetamide] results in decreased expression of ACSL1 mRNA (PMID 28943392)
- [Diethylnitrosamine co-treated with Thioacetamide] results in decreased expression of ACSL5 mRNA (PMID 28943392)
- [Diethylnitrosamine co-treated with Thioacetamide] results in increased expression of ACSM2 mRNA (PMID 28943392)
- 1,3-dimethylthiourea inhibits the reaction [Thioacetamide results in increased expression of ACTA2 protein] (PMID 11682029)
- 4-(4-cyclohexyl-2-methyloxazol-5-yl)-2-fluorobenzenesulfonamide inhibits the reaction [Thioacetamide results in increased expression of ACTA2 protein] (PMID 12891558)
- AM 1241 inhibits the reaction [Thioacetamide results in increased expression of ACTA2 mRNA] (PMID 33503444)
- Betulinic Acid inhibits the reaction [Thioacetamide results in increased expression of ACTA2] (PMID 22285267)
- carvacrol inhibits the reaction [Thioacetamide results in increased expression of ACTA2 protein] (PMID 34155936)
- [Clodronic Acid co-treated with Thioacetamide] results in increased expression of ACTA2 protein (PMID 26957569)
- Coffee inhibits the reaction [Thioacetamide results in increased expression of ACTA2 protein] (PMID 22899499)
- Curcumin inhibits the reaction [Thioacetamide results in increased expression of ACTA2 mRNA] (PMID 32718261)
- Curcumin inhibits the reaction [Thioacetamide results in increased expression of ACTA2 protein] (PMID 17355460)
- Cysteine inhibits the reaction [Thioacetamide results in increased expression of ACTA2 protein] (PMID 15158331)
- Dimethyl Sulfoxide inhibits the reaction [Thioacetamide results in increased expression of ACTA2 protein] (PMID 11682029)
- Emodin inhibits the reaction [Thioacetamide results in increased expression of ACTA2 protein] (PMID 15288473)
- estradiol 3-benzoate promotes the reaction [Thioacetamide results in increased expression of ACTA2 mRNA] (PMID 15716488)
- halofuginone inhibits the reaction [Thioacetamide results in increased expression of ACTA2 protein] (PMID 11172339, 12175628, 14739098)
- inchinko-to inhibits the reaction [Thioacetamide results in increased expression of ACTA2 protein] (PMID 15288473)
- Iron, Dietary affects the reaction [Thioacetamide affects the expression of ACTA2 mRNA] (PMID 18032466)
- Mesalamine inhibits the reaction [Thioacetamide results in increased expression of ACTA2 protein] (PMID 29738702)
- Methionine inhibits the reaction [Thioacetamide results in increased expression of ACTA2 protein] (PMID 15158331)
- montelukast inhibits the reaction [Thioacetamide results in increased expression of ACTA2 protein] (PMID 39716576)
- pomegranate fruit rind inhibits the reaction [Thioacetamide results in increased expression of ACTA2 mRNA] (PMID 32718261)
- pomegranate fruit rind promotes the reaction [Curcumin inhibits the reaction [Thioacetamide results in increased expression of ACTA2 mRNA]] (PMID 32718261)
- pyrrolidine dithiocarbamic acid inhibits the reaction [Thioacetamide results in increased expression of ACTA2 protein] (PMID 15078482)
- rebaudioside A inhibits the reaction [Thioacetamide results in increased expression of ACTA2 protein] (PMID 30883860)
- salvianolic acid A inhibits the reaction [Thioacetamide results in increased expression of ACTA2 protein] (PMID 19822164)
- salvianolic acid B inhibits the reaction [Thioacetamide results in increased expression of ACTA2 protein] (PMID 19822164)
- silybin-phytosome inhibits the reaction [Thioacetamide results in increased expression of ACTA2 mRNA] (PMID 24704557)
- Silymarin inhibits the reaction [Thioacetamide results in increased expression of ACTA2 mRNA] (PMID 33503444)
- Thioctic Acid inhibits the reaction [Thioacetamide results in increased expression of ACTA2 mRNA] (PMID 21251946, 24704557)
- Thioctic Acid inhibits the reaction [Thioacetamide results in increased expression of ACTA2 protein] (PMID 21251946)
- Trimetazidine inhibits the reaction [Thioacetamide results in increased expression of ACTA2 protein] (PMID 39716576)
- Ursodeoxycholic Acid inhibits the reaction [Thioacetamide results in increased expression of ACTA2 protein] (PMID 34155936)
- Valproic Acid inhibits the reaction [Thioacetamide results in increased expression of ACTA2 protein] (PMID 24812151)
- vinpocetine inhibits the reaction [Thioacetamide results in increased expression of ACTA2 protein] (PMID 32840391)
- Silymarin inhibits the reaction [Thioacetamide results in increased expression of ACTG2 mRNA] (PMID 38504479)
- thymoquinone inhibits the reaction [Thioacetamide results in increased expression of ACTG2 mRNA] (PMID 38504479)
- [Diethylnitrosamine co-treated with Thioacetamide] results in decreased expression of ADHFE1 mRNA (PMID 28943392)
- [Diethylnitrosamine co-treated with Thioacetamide] results in decreased expression of ADRA1B mRNA (PMID 28943392)
- [Diethylnitrosamine co-treated with Thioacetamide] results in decreased expression of ADTRP mRNA (PMID 28943392)
- [Diethylnitrosamine co-treated with Thioacetamide] results in decreased expression of AFM mRNA (PMID 28943392)
- chloroquine diphosphate inhibits the reaction [Thioacetamide results in increased expression of AFP protein] (PMID 29133031)
- chloroquine diphosphate promotes the reaction [Doxorubicin inhibits the reaction [Thioacetamide results in increased expression of AFP protein]] (PMID 29133031)
- Doxorubicin inhibits the reaction [Thioacetamide results in increased expression of AFP protein] (PMID 29133031)
- Doxorubicin promotes the reaction [chloroquine diphosphate inhibits the reaction [Thioacetamide results in increased expression of AFP protein]] (PMID 29133031)
- Niclosamide inhibits the reaction [Thioacetamide results in increased expression of AFP protein] (PMID 32961231)
- Poloxamer promotes the reaction [Niclosamide inhibits the reaction [Thioacetamide results in increased expression of AFP protein]] (PMID 32961231)
- Febuxostat inhibits the reaction [Thioacetamide results in increased expression of AGER protein] (PMID 39489394)
- S100B protein promotes the reaction [Thioacetamide promotes the reaction [AGER protein binds to TLR2 protein]] (PMID 34792689)
- S100B protein promotes the reaction [Thioacetamide results in increased expression of AGER protein] (PMID 34792689)
- Thioacetamide promotes the reaction [AGER protein binds to TLR2 protein] (PMID 34792689)
- Thioacetamide promotes the reaction [S100B protein binds to AGER protein] (PMID 34792689)
- [Diethylnitrosamine co-treated with Thioacetamide] results in decreased expression of AGT mRNA (PMID 28943392)
- [Diethylnitrosamine co-treated with Thioacetamide] results in increased expression of AGTPBP1 mRNA (PMID 28943392)
- [Diethylnitrosamine co-treated with Thioacetamide] results in decreased expression of AGXT mRNA (PMID 28943392)
- [Diethylnitrosamine co-treated with Thioacetamide] results in decreased expression of AK4 mRNA (PMID 28943392)
- [Diethylnitrosamine co-treated with Thioacetamide] results in increased expression of AKR1B7 mRNA (PMID 28943392)
- [Diethylnitrosamine co-treated with Thioacetamide] results in increased expression of AKR1B8 mRNA (PMID 28943392)
- [Diethylnitrosamine co-treated with Thioacetamide] results in increased expression of AKR1B8-PS1 mRNA (PMID 28943392)
- [Diethylnitrosamine co-treated with Thioacetamide] results in increased expression of AKR1C12 mRNA (PMID 28943392)
- [Diethylnitrosamine co-treated with Thioacetamide] results in decreased expression of AKR1C3L1 mRNA (PMID 28943392)
- [Diethylnitrosamine co-treated with Thioacetamide] results in decreased expression of AKR1C6 mRNA (PMID 28943392)
- [Diethylnitrosamine co-treated with Thioacetamide] results in increased expression of AKR1CL mRNA (PMID 28943392)
- [Diethylnitrosamine co-treated with Thioacetamide] results in increased expression of AKR7A3 mRNA (PMID 28943392)
- Berberine inhibits the reaction [Thioacetamide results in increased phosphorylation of AKT1 protein] (PMID 30138605)
- Verapamil inhibits the reaction [Thioacetamide results in decreased expression of AKT1 mRNA] (PMID 30526075)
- AM 1241 inhibits the reaction [Thioacetamide results in decreased expression of ALB protein] (PMID 33503444)
- Berberine inhibits the reaction [Thioacetamide results in decreased expression of ALB protein] (PMID 30138605)
- carvacrol inhibits the reaction [Thioacetamide results in decreased expression of ALB protein] (PMID 34155936)
- chloroquine diphosphate inhibits the reaction [Thioacetamide results in decreased expression of ALB protein] (PMID 29133031)
- Curcumin inhibits the reaction [Thioacetamide results in decreased expression of ALB protein] (PMID 32718261)
- Curcumin inhibits the reaction [Thioacetamide results in increased expression of ALB protein] (PMID 24704557)
- Doxorubicin inhibits the reaction [Thioacetamide results in decreased expression of ALB protein] (PMID 29133031)
- Doxorubicin promotes the reaction [chloroquine diphosphate inhibits the reaction [Thioacetamide results in decreased expression of ALB protein]] (PMID 29133031)
- Febuxostat inhibits the reaction [Thioacetamide results in decreased expression of ALB protein] (PMID 39489394)
- Mesalamine inhibits the reaction [Thioacetamide results in decreased expression of ALB protein] (PMID 29738702)
- pomegranate fruit rind inhibits the reaction [Thioacetamide results in decreased expression of ALB protein] (PMID 32718261)
- pomegranate fruit rind promotes the reaction [Curcumin inhibits the reaction [Thioacetamide results in decreased expression of ALB protein]] (PMID 32718261)
- silybin-phytosome inhibits the reaction [Thioacetamide results in increased expression of ALB protein] (PMID 24704557)
- Silymarin inhibits the reaction [Thioacetamide results in decreased expression of ALB protein] (PMID 33503444)
- Thioctic Acid inhibits the reaction [Thioacetamide results in increased expression of ALB protein] (PMID 24704557)
- Ursodeoxycholic Acid inhibits the reaction [Thioacetamide results in decreased expression of ALB protein] (PMID 34155936)
- vinpocetine inhibits the reaction [Thioacetamide results in decreased expression of ALB protein] (PMID 32840391)
- [Diethylnitrosamine co-treated with Thioacetamide] results in increased expression of ALDH1A1 mRNA (PMID 23830814, 28943392)
- [Diethylnitrosamine co-treated with Thioacetamide] results in increased expression of ALDH3A1 mRNA (PMID 28943392)
- [Diethylnitrosamine co-treated with Thioacetamide] results in increased expression of ALDOA mRNA (PMID 28943392)
- desloratadine inhibits the reaction [Thioacetamide results in increased expression of ALPL protein] (PMID 39672344)
- indole-3-carbinol affects the reaction [Thioacetamide results in increased expression of ALPL protein] (PMID 37150287)
- montelukast inhibits the reaction [Thioacetamide results in increased expression of ALPL protein] (PMID 39716576)
- Trimetazidine inhibits the reaction [Thioacetamide results in increased expression of ALPL protein] (PMID 39716576)
- [Diethylnitrosamine co-treated with Thioacetamide] results in decreased expression of AMACR mRNA (PMID 28943392)
- [Diethylnitrosamine co-treated with Thioacetamide] results in decreased expression of AMY1 mRNA (PMID 28943392)
- [Diethylnitrosamine co-treated with Thioacetamide] results in increased expression of ANXA1 mRNA (PMID 28943392)
- [Diethylnitrosamine co-treated with Thioacetamide] results in increased expression of ANXA2 mRNA (PMID 28943392)
- [Diethylnitrosamine co-treated with Thioacetamide] results in increased expression of ANXA3 mRNA (PMID 28943392)
- [Diethylnitrosamine co-treated with Thioacetamide] results in increased expression of ANXA5 mRNA (PMID 28943392)
- [Diethylnitrosamine co-treated with Thioacetamide] results in increased expression of ANXA7 mRNA (PMID 28943392)
- [Diethylnitrosamine co-treated with Thioacetamide] results in decreased expression of APOA2 mRNA (PMID 28943392)
- [Diethylnitrosamine co-treated with Thioacetamide] results in decreased expression of APOA4 mRNA (PMID 28943392)
- [Diethylnitrosamine co-treated with Thioacetamide] results in decreased expression of APOC2 mRNA (PMID 28943392)
- [Diethylnitrosamine co-treated with Thioacetamide] results in decreased expression of APOF mRNA (PMID 28943392)
- [Diethylnitrosamine co-treated with Thioacetamide] results in decreased expression of APOM mRNA (PMID 28943392)
- [Diethylnitrosamine co-treated with Thioacetamide] results in decreased expression of APON mRNA (PMID 28943392)
- alloin inhibits the reaction [Thioacetamide results in increased expression of AQP4 mRNA] (PMID 30380640)
- [Diethylnitrosamine co-treated with Thioacetamide] results in decreased expression of ASPG mRNA (PMID 28943392)
- [Diethylnitrosamine co-treated with Thioacetamide] results in decreased expression of ASS1 mRNA (PMID 28943392)
- [Diethylnitrosamine co-treated with Thioacetamide] results in increased expression of ATAD1 mRNA (PMID 28943392)
- [Diethylnitrosamine co-treated with Thioacetamide] results in decreased expression of ATP5F1B protein (PMID 28903497)
- [Diethylnitrosamine co-treated with Thioacetamide] results in increased expression of ATP5IF1 mRNA (PMID 28943392)
- [Diethylnitrosamine co-treated with Thioacetamide] results in decreased expression of AVPR1A mRNA (PMID 28943392)
- [Diethylnitrosamine co-treated with Thioacetamide] results in decreased expression of AZGP1 mRNA (PMID 28943392)
- [Diethylnitrosamine co-treated with Thioacetamide] results in decreased expression of BAAT mRNA (PMID 28943392)
- [Berberine co-treated with Thioacetamide] results in increased expression of BAX mRNA (PMID 30138605)
- [Diethylnitrosamine co-treated with Thioacetamide co-treated with Thioctic Acid] results in increased expression of BAX mRNA (PMID 23830814)
- [Diethylnitrosamine co-treated with Thioacetamide] results in increased expression of BAX mRNA (PMID 23830814)
- S100B protein promotes the reaction [Thioacetamide results in increased expression of BAX protein] (PMID 34792689)
- Berberine inhibits the reaction [Thioacetamide results in increased expression of BCL2 mRNA] (PMID 30138605)
- chloroquine diphosphate inhibits the reaction [Thioacetamide results in increased expression of BCL2 mRNA] (PMID 29133031)
- chloroquine diphosphate promotes the reaction [Doxorubicin inhibits the reaction [Thioacetamide results in increased expression of BCL2 mRNA]] (PMID 29133031)
- [Diethylnitrosamine co-treated with Thioacetamide] results in increased expression of BCL2 mRNA (PMID 23830814)
- Doxorubicin inhibits the reaction [Thioacetamide results in increased expression of BCL2 mRNA] (PMID 29133031)
- Doxorubicin promotes the reaction [chloroquine diphosphate inhibits the reaction [Thioacetamide results in increased expression of BCL2 mRNA]] (PMID 29133031)
- S100B protein promotes the reaction [Thioacetamide results in decreased expression of BCL2 protein] (PMID 34792689)
- Thioctic Acid inhibits the reaction [[Diethylnitrosamine co-treated with Thioacetamide] results in increased expression of BCL2 mRNA] (PMID 23830814)
- [Diethylnitrosamine co-treated with Thioacetamide co-treated with Thioctic Acid] results in decreased expression of BCL2L1 mRNA (PMID 23830814)
- [Diethylnitrosamine co-treated with Thioacetamide] results in decreased expression of BDH1 mRNA (PMID 28943392)
- [Diethylnitrosamine co-treated with Thioacetamide] results in increased expression of BEX1 mRNA (PMID 28943392)
- [Diethylnitrosamine co-treated with Thioacetamide] results in increased expression of BEX3 mRNA (PMID 28943392)
- [Diethylnitrosamine co-treated with Thioacetamide] results in decreased expression of BHMT mRNA (PMID 28943392)
- [Diethylnitrosamine co-treated with Thioacetamide] results in decreased expression of BHMT2 mRNA (PMID 28943392)
- [Diethylnitrosamine co-treated with Thioacetamide] results in increased expression of C1QA mRNA (PMID 28943392)
- [Diethylnitrosamine co-treated with Thioacetamide] results in increased expression of C1QB mRNA (PMID 28943392)
- [Diethylnitrosamine co-treated with Thioacetamide] results in decreased expression of C6 mRNA (PMID 28943392)
- [Diethylnitrosamine co-treated with Thioacetamide] results in decreased expression of C8B mRNA (PMID 28943392)
- [Diethylnitrosamine co-treated with Thioacetamide] results in decreased expression of C8G mRNA (PMID 28943392)
- [Diethylnitrosamine co-treated with Thioacetamide] results in increased expression of CA2 mRNA (PMID 28943392)
- [Diethylnitrosamine co-treated with Thioacetamide] results in decreased expression of CA3 mRNA (PMID 28943392)
- [Diethylnitrosamine co-treated with Thioacetamide] results in decreased expression of CA5A mRNA (PMID 28943392)
- [Diethylnitrosamine co-treated with Thioacetamide] results in increased expression of CASP12 mRNA (PMID 23830814)
- [Berberine co-treated with Thioacetamide] results in increased expression of CASP3 mRNA (PMID 30138605)
- carvacrol inhibits the reaction [Thioacetamide results in increased expression of CASP3 protein] (PMID 34155936)
- chloroquine diphosphate inhibits the reaction [Thioacetamide results in decreased expression of CASP3 mRNA] (PMID 29133031)
- chloroquine diphosphate promotes the reaction [Doxorubicin inhibits the reaction [Thioacetamide results in decreased expression of CASP3 mRNA]] (PMID 29133031)
- chrysin inhibits the reaction [Thioacetamide results in increased expression of CASP3 protein] (PMID 30500344)
- Doxorubicin inhibits the reaction [Thioacetamide results in decreased expression of CASP3 mRNA] (PMID 29133031)
- Doxorubicin promotes the reaction [chloroquine diphosphate inhibits the reaction [Thioacetamide results in decreased expression of CASP3 mRNA]] (PMID 29133031)
- indole-3-carbinol inhibits the reaction [Thioacetamide results in increased expression of CASP3 protein] (PMID 37150287)
- Lactulose inhibits the reaction [Thioacetamide results in increased expression of CASP3 protein] (PMID 35961375)
- [Melatonin co-treated with Thioacetamide] results in increased expression of CASP3 protein (PMID 31967703)
- Mesalamine inhibits the reaction [Thioacetamide affects the expression of CASP3 protein] (PMID 29738702)
- Niclosamide inhibits the reaction [Thioacetamide results in decreased expression of CASP3 mRNA] (PMID 32961231)
